MNXR162526: 3 hydroxyacyl Coa dehydratase 3R 3 hydroxy 6 acetylthiohexanoyl CoA

Reaction: 6 acetylthiohex 2 enoyl CoA (MNXM1091994) + H2O (WATER) = 3 Hydroxy 6 acetylthiohexanoyl CoA (MNXM1092436)
Not balanced or not checked.

The same reaction in each source database:
- BiGG RECOAH19 (3 hydroxyacyl Coa dehydratase 3R 3 hydroxy 6 acetylthiohexanoyl CoA): H2O H2O + 6 acetylthiohex 2 enoyl CoA = 3 Hydroxy 6 acetylthiohexanoyl CoA
